Relations of Homo sapiens HMGB4 in Comparative Toxicogenomics Database, through Pathway Commons
This database curates links between chemicals and genes. Its gene-to-gene pairs are inferred by rule, often only because both genes are linked to the same chemical, so the cited papers may not show a direct effect.

HMGB4 is affected by CGP 52608 [PMID 28238834]; benzo[a]pyrene [PMID 27901495]; gold molecular entity [PMID 34973136]; paracetamol [PMID 26690555].
HMGB4 is in a complex with RORA.